MNXR199192: reaction in the MetaNetX namespace

Reaction: oleanolate = Echinocystic acid
Not balanced or not checked.
Compounds:
- oleanolate (MNXM20060; chebi:82828), C30H47O3, charge -1, SMILES CC1(C)CC[C@]2(C(=O)[O-])CC[C@]3(C)C(=CC[C@@H]4[C@@]5(C)CC[C@H](O)C(C)(C)[C@@H]5CC[C@]43C)[C@@H]2C1
- Echinocystic acid (MNXM51792; chebi:4747), C30H48O4, charge 0, SMILES CC1(C)CC[C@]2(C(=O)O)[C@H](O)C[C@]3(C)C(=CC[C@@H]4[C@@]5(C)CC[C@H](O)C(C)(C)[C@@H]5CC[C@]43C)[C@@H]2C1

The same reaction in each source database:
- KEGG R13149: Oleanolic acid <=> Echinocystic acid
